Gria2 (glutamate receptor, ionotropic, AMPA2 (alpha 2))
Mus musculus, PhosphoSitePlus regulatory sites

Protein type: Channel, calcium; Channel, ligand-gated; Membrane protein, integral; Membrane protein, multi-pass
UniProt: P23819

Modified sites with a known effect (2):
- Y876 phosphorylation: YKEGYNVyGIESVKI | function: molecular association, regulation | process: neural plasticity | protein binding: IQSEC1 (disrupted) | PMID 15240807; 20547133; 32071234
- S880 phosphorylation: YNVYGIEsVKI____ | function: receptor internalization, induced; receptor internalization, altered | process: neural plasticity; endocytosis, induced | PMID 19279258; 31969804; 32071234; 35710984; 37626185; 38227384
